Pathway figure: Stochasticity of Intranuclear Biochemical Reaction Processes Controls the Final Decision of Cell Fate Associated with DNA Damage
Paper: Stochasticity of Intranuclear Biochemical Reaction Processes Controls the Final Decision of Cell Fate Associated with DNA Damage. Kazunari Iwamoto, et al. PLoS One. 2014;9(7):e101333. PMC4086823, F1
Candidate Homo sapiens genes, from OCR of the figure and alias matching: ATM, MDM2, BAX, XIAP, CASP3, CASP9

Caption: The proposed model consists of the generation of IR-induced DSB, DSB repair system, and p53 signaling network as nuclear reactions and the apoptosis induction pathway as cytoplasmic reactions. Further, the reactions in the nucleus and cytoplasm are simulated as stochastic and deterministic processes, respectively (see “Direct Hybrid Method” for details).
